VNN3P (Homo sapiens): relations recorded in Recon X
The pairs below are inferred automatically from reactions and complexes. Any citations are for those, not for the pair itself.

VNN3P catalyses a step that follows the step catalysed by ACAA1 [PMID 3597357, 4062874, 10453733, 10502673, 11047755]; ACAA2 [PMID 3597357, 4062874, 10453733, 10502673, 11047755]; CFAP410 [PMID 340460, 2115809, 2923620, 3338458, 8401296, 8549872 and 7 more]; COX4I1 [PMID 10453733, 10869362, 11047755, 12241082]; COX4I2 [PMID 10453733, 10869362, 11047755, 12241082]; COX5A [PMID 10453733, 10869362, 11047755, 12241082]; COX5B [PMID 10453733, 10869362, 11047755, 12241082]; COX6A1 [PMID 10453733, 10869362, 11047755, 12241082]; COX6A2 [PMID 10453733, 10869362, 11047755, 12241082]; COX6B1 [PMID 10453733, 10869362, 11047755, 12241082]; COX6B2 [PMID 10453733, 10869362, 11047755, 12241082]; COX6C [PMID 10453733, 10869362, 11047755, 12241082]; COX7A1 [PMID 10453733, 10869362, 11047755, 12241082]; COX7A2 [PMID 10453733, 10869362, 11047755, 12241082]; COX7A2L [PMID 10453733, 10869362, 11047755, 12241082]; COX7B [PMID 10453733, 10869362, 11047755, 12241082]; COX7B2 [PMID 10453733, 10869362, 11047755, 12241082]; COX7C [PMID 10453733, 10869362, 11047755, 12241082]; COX8A [PMID 10453733, 10869362, 11047755, 12241082]; COX8C [PMID 10453733, 10869362, 11047755, 12241082]; CYC1 [PMID 10453733, 11047755]; DHODH [PMID 9693067, 10453733, 10727948, 11047755]; ENTPD1 [PMID 3081514, 10453733, 11047755]; ENTPD3 [PMID 3081514, 10453733, 11047755]; ENTPD8 [PMID 3081514, 10453733, 11047755].
VNN3P catalyses a step that follows the step catalysed by ETFDH [PMID 10444348, 10453733, 11047755, 12049629]; GCDH [PMID 10567687, 11491533, 13163064]; HADHB [PMID 3597357, 4062874, 10453733, 10502673, 11047755]; LEFTY1 [PMID 3597357, 9214289, 10453733, 11047755]; MARK1 [PMID 340460, 2115809, 2923620, 3338458, 8401296, 8549872 and 7 more]; MYO5B [PMID 3597357, 4062874, 10453733, 10502673, 11047755]; NDUFA1 [PMID 7180843, 10453733, 11047755, 19185523, 19185524]; NDUFA10 [PMID 7180843, 10453733, 11047755, 19185523, 19185524]; NDUFA11 [PMID 7180843, 10453733, 11047755, 19185523, 19185524]; NDUFA12 [PMID 7180843, 10453733, 11047755, 19185523, 19185524]; NDUFA13 [PMID 7180843, 10453733, 11047755, 19185523, 19185524]; NDUFA2 [PMID 7180843, 10453733, 11047755, 19185523, 19185524]; NDUFA3 [PMID 7180843, 10453733, 11047755, 19185523, 19185524]; NDUFA4 [PMID 7180843, 10453733, 11047755, 19185523, 19185524]; NDUFA5 [PMID 7180843, 10453733, 11047755, 19185523, 19185524]; NDUFA6 [PMID 7180843, 10453733, 11047755, 19185523, 19185524]; NDUFA7 [PMID 7180843, 10453733, 11047755, 19185523, 19185524]; NDUFA8 [PMID 7180843, 10453733, 11047755, 19185523, 19185524]; NDUFA9 [PMID 7180843, 10453733, 11047755, 19185523, 19185524]; NDUFAB1 [PMID 7180843, 10453733, 11047755, 19185523, 19185524]; NDUFB1 [PMID 7180843, 10453733, 11047755, 19185523, 19185524]; NDUFB10 [PMID 7180843, 10453733, 11047755, 19185523, 19185524]; NDUFB2 [PMID 7180843, 10453733, 11047755, 19185523, 19185524]; NDUFB3 [PMID 7180843, 10453733, 11047755, 19185523, 19185524]; NDUFB4 [PMID 7180843, 10453733, 11047755, 19185523, 19185524].
VNN3P catalyses a step that follows the step catalysed by NDUFB5 [PMID 7180843, 10453733, 11047755, 19185523, 19185524]; NDUFB6 [PMID 7180843, 10453733, 11047755, 19185523, 19185524]; NDUFB7 [PMID 7180843, 10453733, 11047755, 19185523, 19185524]; NDUFB8 [PMID 7180843, 10453733, 11047755, 19185523, 19185524]; NDUFB9 [PMID 7180843, 10453733, 11047755, 19185523, 19185524]; NDUFC1 [PMID 7180843, 10453733, 11047755, 19185523, 19185524]; NDUFC2 [PMID 7180843, 10453733, 11047755, 19185523, 19185524]; NDUFS1 [PMID 7180843, 10453733, 11047755, 19185523, 19185524]; NDUFS2 [PMID 7180843, 10453733, 11047755, 19185523, 19185524]; NDUFS3 [PMID 7180843, 10453733, 11047755, 19185523, 19185524]; NDUFS4 [PMID 7180843, 10453733, 11047755, 19185523, 19185524]; NDUFS5 [PMID 7180843, 10453733, 11047755, 19185523, 19185524]; NDUFS6 [PMID 7180843, 10453733, 11047755, 19185523, 19185524]; NDUFS7 [PMID 7180843, 10453733, 11047755, 19185523, 19185524]; NDUFS8 [PMID 7180843, 10453733, 11047755, 19185523, 19185524]; NDUFV1 [PMID 7180843, 10453733, 11047755, 19185523, 19185524]; NDUFV2 [PMID 7180843, 10453733, 11047755, 19185523, 19185524]; NDUFV3 [PMID 7180843, 10453733, 11047755, 19185523, 19185524]; PFKL [PMID 340460, 2115809, 2923620, 3338458, 8401296, 8549872 and 7 more]; PFKM [PMID 340460, 2115809, 2923620, 3338458, 8401296, 8549872 and 7 more]; PFKP [PMID 340460, 2115809, 2923620, 3338458, 8401296, 8549872 and 7 more]; PYCR1 [PMID 3597357, 9214289, 10453733, 11047755]; PYCR2 [PMID 3597357, 9214289, 10453733, 11047755]; PYCR3 [PMID 3597357, 9214289, 10453733, 11047755]; SGPL1 [PMID 10567687, 11491533, 13163064, 15105273, 15659606].
VNN3P catalyses a step that follows the step catalysed by TUSC3 [PMID 7180843, 10453733, 11047755, 19185523, 19185524]; UQCR10 [PMID 10453733, 11047755]; UQCR11 [PMID 10453733, 11047755]; UQCRB [PMID 10453733, 11047755]; UQCRC1 [PMID 10453733, 11047755]; UQCRC2 [PMID 10453733, 11047755]; UQCRFS1 [PMID 10453733, 11047755]; UQCRH [PMID 10453733, 11047755]; UQCRQ [PMID 10453733, 11047755].
VNN3P catalyses a step that precedes the step catalysed by ACAA1 [PMID 3597357, 4062874, 10453733, 10502673, 11047755]; ACAA2 [PMID 3597357, 4062874, 10453733, 10502673, 11047755]; CFAP410 [PMID 340460, 2115809, 2923620, 3338458, 8401296, 8549872 and 7 more]; COX4I1 [PMID 10453733, 10869362, 11047755, 12241082]; COX4I2 [PMID 10453733, 10869362, 11047755, 12241082]; COX5A [PMID 10453733, 10869362, 11047755, 12241082]; COX5B [PMID 10453733, 10869362, 11047755, 12241082]; COX6A1 [PMID 10453733, 10869362, 11047755, 12241082]; COX6A2 [PMID 10453733, 10869362, 11047755, 12241082]; COX6B1 [PMID 10453733, 10869362, 11047755, 12241082]; COX6B2 [PMID 10453733, 10869362, 11047755, 12241082]; COX6C [PMID 10453733, 10869362, 11047755, 12241082]; COX7A1 [PMID 10453733, 10869362, 11047755, 12241082]; COX7A2 [PMID 10453733, 10869362, 11047755, 12241082]; COX7A2L [PMID 10453733, 10869362, 11047755, 12241082]; COX7B [PMID 10453733, 10869362, 11047755, 12241082]; COX7B2 [PMID 10453733, 10869362, 11047755, 12241082]; COX7C [PMID 10453733, 10869362, 11047755, 12241082]; COX8A [PMID 10453733, 10869362, 11047755, 12241082]; COX8C [PMID 10453733, 10869362, 11047755, 12241082]; CYC1 [PMID 10453733, 11047755]; DHODH [PMID 9693067, 10453733, 10727948, 11047755]; ENTPD1 [PMID 3081514, 10453733, 11047755]; ENTPD3 [PMID 3081514, 10453733, 11047755]; ENTPD8 [PMID 3081514, 10453733, 11047755].
VNN3P catalyses a step that precedes the step catalysed by ETFDH [PMID 10444348, 10453733, 11047755, 12049629]; HADHB [PMID 3597357, 4062874, 10453733, 10502673, 11047755]; HMGCR [PMID 3657558, 10567687, 11491533, 17153586, 17581819]; LEFTY1 [PMID 3597357, 9214289, 10453733, 11047755]; MARK1 [PMID 340460, 2115809, 2923620, 3338458, 8401296, 8549872 and 7 more]; MYO5B [PMID 3597357, 4062874, 10453733, 10502673, 11047755]; NDUFA1 [PMID 7180843, 10453733, 11047755, 19185523, 19185524]; NDUFA10 [PMID 7180843, 10453733, 11047755, 19185523, 19185524]; NDUFA11 [PMID 7180843, 10453733, 11047755, 19185523, 19185524]; NDUFA12 [PMID 7180843, 10453733, 11047755, 19185523, 19185524]; NDUFA13 [PMID 7180843, 10453733, 11047755, 19185523, 19185524]; NDUFA2 [PMID 7180843, 10453733, 11047755, 19185523, 19185524]; NDUFA3 [PMID 7180843, 10453733, 11047755, 19185523, 19185524]; NDUFA4 [PMID 7180843, 10453733, 11047755, 19185523, 19185524]; NDUFA5 [PMID 7180843, 10453733, 11047755, 19185523, 19185524]; NDUFA6 [PMID 7180843, 10453733, 11047755, 19185523, 19185524]; NDUFA7 [PMID 7180843, 10453733, 11047755, 19185523, 19185524]; NDUFA8 [PMID 7180843, 10453733, 11047755, 19185523, 19185524]; NDUFA9 [PMID 7180843, 10453733, 11047755, 19185523, 19185524]; NDUFAB1 [PMID 7180843, 10453733, 11047755, 19185523, 19185524]; NDUFB1 [PMID 7180843, 10453733, 11047755, 19185523, 19185524]; NDUFB10 [PMID 7180843, 10453733, 11047755, 19185523, 19185524]; NDUFB2 [PMID 7180843, 10453733, 11047755, 19185523, 19185524]; NDUFB3 [PMID 7180843, 10453733, 11047755, 19185523, 19185524]; NDUFB4 [PMID 7180843, 10453733, 11047755, 19185523, 19185524].
VNN3P catalyses a step that precedes the step catalysed by NDUFB5 [PMID 7180843, 10453733, 11047755, 19185523, 19185524]; NDUFB6 [PMID 7180843, 10453733, 11047755, 19185523, 19185524]; NDUFB7 [PMID 7180843, 10453733, 11047755, 19185523, 19185524]; NDUFB8 [PMID 7180843, 10453733, 11047755, 19185523, 19185524]; NDUFB9 [PMID 7180843, 10453733, 11047755, 19185523, 19185524]; NDUFC1 [PMID 7180843, 10453733, 11047755, 19185523, 19185524]; NDUFC2 [PMID 7180843, 10453733, 11047755, 19185523, 19185524]; NDUFS1 [PMID 7180843, 10453733, 11047755, 19185523, 19185524]; NDUFS2 [PMID 7180843, 10453733, 11047755, 19185523, 19185524]; NDUFS3 [PMID 7180843, 10453733, 11047755, 19185523, 19185524]; NDUFS4 [PMID 7180843, 10453733, 11047755, 19185523, 19185524]; NDUFS5 [PMID 7180843, 10453733, 11047755, 19185523, 19185524]; NDUFS6 [PMID 7180843, 10453733, 11047755, 19185523, 19185524]; NDUFS7 [PMID 7180843, 10453733, 11047755, 19185523, 19185524]; NDUFS8 [PMID 7180843, 10453733, 11047755, 19185523, 19185524]; NDUFV1 [PMID 7180843, 10453733, 11047755, 19185523, 19185524]; NDUFV2 [PMID 7180843, 10453733, 11047755, 19185523, 19185524]; NDUFV3 [PMID 7180843, 10453733, 11047755, 19185523, 19185524]; PANK1 [PMID 10567687, 11491533, 17631502]; PANK2 [PMID 10567687, 11491533]; PANK3 [PMID 10567687, 11491533, 17631502]; PANK4 [PMID 10567687, 11491533]; PFKL [PMID 340460, 2115809, 2923620, 3338458, 8401296, 8549872 and 7 more]; PFKM [PMID 340460, 2115809, 2923620, 3338458, 8401296, 8549872 and 7 more]; PFKP [PMID 340460, 2115809, 2923620, 3338458, 8401296, 8549872 and 7 more].
VNN3P catalyses a step that precedes the step catalysed by PYCR1 [PMID 3597357, 9214289, 10453733, 11047755]; PYCR2 [PMID 3597357, 9214289, 10453733, 11047755]; PYCR3 [PMID 3597357, 9214289, 10453733, 11047755]; TUSC3 [PMID 7180843, 10453733, 11047755, 19185523, 19185524]; UQCR10 [PMID 10453733, 11047755]; UQCR11 [PMID 10453733, 11047755]; UQCRB [PMID 10453733, 11047755]; UQCRC1 [PMID 10453733, 11047755]; UQCRC2 [PMID 10453733, 11047755]; UQCRFS1 [PMID 10453733, 11047755]; UQCRH [PMID 10453733, 11047755]; UQCRQ [PMID 10453733, 11047755].
VNN3P controls consumption of ferricytochrome c [PMID 10453733, 11047755]; pantetheine [PMID 10567687, 11491533]; ubiquinol-10 [PMID 10453733, 11047755].
VNN3P controls production of coenzyme Q10 [PMID 10453733, 11047755]; cysteaminium [PMID 10567687, 11491533]; ferrocytochrome c [PMID 10453733, 11047755]; pantothenic acid [PMID 10567687, 11491533].
VNN3P is in a complex with VNN1; VNN2.